DYRK1A involvement regarding cell proliferation in brain development
Organism: Homo sapiens. WikiPathways WP5180.
Classified as: microcephaly; Down syndrome; Lewy body dementia; intellectual disability; cell cycle pathway; Alzheimer's disease; Parkinson's disease; signaling pathway pertinent to the brain and nervous system

DYRK1A (Dual-specificity tyrosine phosphorylation-regulated kinase 1A)(OMIM 600855) is a kinase whose gene is located at 21q22.13 and is highly conserved.It is composed of a nuclear targeting sequence, a protein kinase domain, a leucine zipper motif and a 13-consecutive-histidine repeat. The gene is located in the so-called "Down syndrome critical region" (DSCR), a region on chromosome 21 thought responsible for most phenotypic manifestations of Down syndrome. DYRK1A is involved in signaling pathways regulating cell proliferation in brain development. Amongst others, haploinsufficiency of DYRK1A, DYRK1A overexpression and interactions with alpha-synuclein are thought to be the main factors for the clinical phenotype.

Steps of the pathway (the order is not curated; it follows the arrows of the diagram):
1. Amyloid-beta precursor protein (APP) is converted to Amyloid-beta precursor protein (APP) (catalysed by Dual-specificity tyrosine phosphorylation regulated kinase 1A (DYRK1A); PMID 25795597)
2. Amyloid-beta precursor protein (APP) cleaves Aβ42 and Aβ40 peptides form interlaced amyloid fibrils (with BACE1, Gamma-secretase:NCSTN:PSEN1:PSENEN:APH1A complex; PMID 25795597, 23406382)
3. MuvB TF complex; DREAM complex (2xLIN52:RBL1:RBL2:E2F4:Transcription factor Dp-2 (TFDP2):E2F5:Transcription factor Dp family member 3 (TFDP3):Transcription factor Dp-1 (TFDP1):RBBP4:LIN9:LIN37:LIN54 complex) stimulates Quiescence Senescence Chemoresistance
4. [Salvador-Warts-Hippo Signalling Pathway] leads to LATS2
5. CRY2 is converted to CRY2 (catalysed by Dual-specificity tyrosine phosphorylation regulated kinase 1A (DYRK1A), GSK3B; PMID 25795597)
6. CRY2 leads to degradation (dashed line)
7. CASP9 is converted to CASP9 (catalysed by Dual-specificity tyrosine phosphorylation regulated kinase 1A (DYRK1A); PMID 25795597)
8. CASP9 leads to Co-localization of CASP9 to the nucleus; inhibiting apopotic pathway (dashed line)
9. FOXO1 is converted to FOXO1 (catalysed by Dual-specificity tyrosine phosphorylation regulated kinase 1A (DYRK1A); PMID 11311120)
10. GLI1 -> Zinc finger protein GLI1 (transcription/translation) (stimulated by Dual-specificity tyrosine phosphorylation regulated kinase 1A (DYRK1A); PMID 12138125)
11. TFAP4:GMNN complex inhibits Dual-specificity tyrosine phosphorylation regulated kinase 1A (DYRK1A) (Repress DYRK1A gene expression; PMID 25795597)
12. Dual-specificity tyrosine phosphorylation regulated kinase 1A (DYRK1A) stimulates Androgen receptor-dependent transcription (requires ARIP4 (RAD54L2); PMID 15199138)
13. Dual-specificity tyrosine phosphorylation regulated kinase 1A (DYRK1A) catalyses SPRY2
14. Dual-specificity tyrosine phosphorylation regulated kinase 1A (DYRK1A) stimulates Glucocorticoid receptor-dependent transcription (requires ARIP4 (RAD54L2); PMID 15199138)
15. Dual-specificity tyrosine phosphorylation regulated kinase 1A (DYRK1A) inhibits mTORC1:MTOR:MLST8:AKT1S1:RPTOR:DEPTOR complex (PMID 33081032)
16. Dual-specificity tyrosine phosphorylation regulated kinase 1A (DYRK1A) binds DCAF7 (PMID 14593110, 21777625)
17. Dual-specificity tyrosine phosphorylation regulated kinase 1A (DYRK1A) inhibits [Hedgehog signaling pathway] (PMID 33081032)
18. Dual-specificity tyrosine phosphorylation regulated kinase 1A (DYRK1A) stimulates [Hedgehog signaling pathway] (PMID 33081032)
19. Dual-specificity tyrosine phosphorylation regulated kinase 1A (DYRK1A) is converted to Dual-specificity tyrosine phosphorylation regulated kinase 1A (DYRK1A) (catalysed by LATS2; Phosphorylate, activate; PMID 21536729)
20. Dual-specificity tyrosine phosphorylation regulated kinase 1A (DYRK1A) stimulates TSC1 (PMID 33081032)
21. Dual-specificity tyrosine phosphorylation regulated kinase 1A (DYRK1A) inhibits CCND1 (PMID 25795597)
22. Dual-specificity tyrosine phosphorylation regulated kinase 1A (DYRK1A) stimulates SMARCB1:REST complex
23. Dual-specificity tyrosine phosphorylation regulated kinase 1A (DYRK1A) stimulates TSC2 (PMID 33081032)
24. Dual-specificity tyrosine phosphorylation regulated kinase 1A (DYRK1A) catalyses NAD-dependent protein deacetylase sirtuin-1 (SIRT1) (phosphorylation; activation; PMID 20167603)
25. Dual-specificity tyrosine phosphorylation regulated kinase 1A (DYRK1A) inhibits Notch Intracellular Domain (NICD) ("DYRK1A can translocate to the nucleus and interact with NICD." "It phosphorylates NICD and prevents it from acting as transcription factor for HES1")
26. Dual-specificity tyrosine phosphorylation regulated kinase 1A (DYRK1A) binds CREB1 (stimulated by FGF2; PMID 11518709)
27. TSC1 is converted to TSC1 (stimulated by Dual-specificity tyrosine phosphorylation regulated kinase 1A (DYRK1A); PMID 33081032)
28. CCND1 stimulates Cyclin-dependent kinase 6 (CDK6) (activate; PMID 23720711)
29. CCND1 stimulates CDK4 protein (activate; PMID 23720711)
30. SMARCB1:REST complex leads to Impairment of dendritic length and complexity (PMID 19218269)
31. TSC2 is converted to TSC2 (stimulated by Dual-specificity tyrosine phosphorylation regulated kinase 1A (DYRK1A); PMID 33081032)
32. NAD-dependent protein deacetylase sirtuin-1 (SIRT1) stimulates TP53 (Deacetylation; PMID 20167603)
33. TP53 leads to Cell survival (dashed line)
34. Notch Intracellular Domain (NICD) stimulates HES5
35. Notch Intracellular Domain (NICD) stimulates HES1
36. CREB1 leads to Gene transcription in hippocampal cells (dashed line; PMID 15694837)
37. H3-3A is converted to H3-3A (catalysed by Dual-specificity tyrosine phosphorylation regulated kinase 1A (DYRK1A); PMID 25795597)
38. Microtubule-associated protein tau (MAPT) is converted to Microtubule-associated protein tau (MAPT) (catalysed by Dual-specificity tyrosine phosphorylation regulated kinase 1A (DYRK1A), GSK3B; PMID 25795597)
39. Microtubule-associated protein tau (MAPT) leads to Loss of axonal transport and promotion of tau self-aggregation and fibrillisation (dashed line)
40. LIN52 is converted to LIN52 (catalysed by Dual-specificity tyrosine phosphorylation regulated kinase 1A (DYRK1A); PMID 27308401, 21536729)
41. GSK3B is converted to GSK3B (catalysed by Dual-specificity tyrosine phosphorylation regulated kinase 1A (DYRK1A); PMID 25795597)
42. EIF2B5 is converted to EIF2B5 (catalysed by Dual-specificity tyrosine phosphorylation regulated kinase 1A (DYRK1A); PMID 15694837)
43. SMARCB1 is converted to SMARCB1 (catalysed by Dual-specificity tyrosine phosphorylation regulated kinase 1A (DYRK1A); PMID 16671894)
44. E2F -> E2F (transcription/translation) (inhibited by MuvB TF complex; DREAM complex (2xLIN52:RBL1:RBL2:E2F4:Transcription factor Dp-2 (TFDP2):E2F5:Transcription factor Dp family member 3 (TFDP3):Transcription factor Dp-1 (TFDP1):RBBP4:LIN9:LIN37:LIN54 complex); PMID 23720711)
45. REST -> REST (transcription/translation) (stimulated by Dual-specificity tyrosine phosphorylation regulated kinase 1A (DYRK1A); PMID 19218269)
46. NFATC1 is converted to NFATC1 (catalysed by Dual-specificity tyrosine phosphorylation regulated kinase 1A (DYRK1A), GSK3B, Casein kinase 1 alpha 1 (CSNK1A1); PMID 25795597, 24904820)
47. NFATC1 leads to NFAT translocation back to the cytosol, inhibiting NFAT-dependent transcription (dashed line)
48. CDKN1B is converted to CDKN1B (catalysed by Dual-specificity tyrosine phosphorylation regulated kinase 1A (DYRK1A); PMID 25795597)
49. CDKN1B stimulates Cell cycle exit
50. CDKN1B stimulates NEUROG2 (In cortical cells it stabalizes Ngn2; PMID 25795597)
51. Cell cycle exit stimulates Quiescence Senescence Chemoresistance
52. DLL1 -> DLL1 (transcription/translation) (inhibited by HES5, HES1; stimulated by NEUROG2; PMID 19783418, 25795597)
53. DLL1 leads to (Neuronal) cell differentiation (dashed line)
54. Delta and Notch-like epidermal growth factor-related receptor (DNER) leads to DLL1 (dashed line)
55. DLL1 binds NOTCH1
56. NOTCH1 cleaves Notch Intracellular Domain (NICD)
57. DNM1 binds AMPH (PMID 15287745)
58. DNM1 is converted to DNM1 (catalysed by Dual-specificity tyrosine phosphorylation regulated kinase 1A (DYRK1A); PMID 15287745)
59. AMPH is converted to AMPH (catalysed by Dual-specificity tyrosine phosphorylation regulated kinase 1A (DYRK1A); PMID 16733250)
60. AMPH leads to Change in recruitment of endophilin at endocytic sites (dashed line; PMID 16733250)
61. HIP1 is converted to HIP1 (catalysed by Dual-specificity tyrosine phosphorylation regulated kinase 1A (DYRK1A) (itself stimulated by FGF2; inhibited by Etoposide); PMID 15906374)
62. HIP1 binds CASP3 (stimulated by Etoposide; PMID 15906374)
63. HIP1 stimulates Neurite outgrowth (PMID 15906374)
64. HIP1 inhibits Neuronal cell death (PMID 15906374)
65. CASP3 leads to Cell death (dashed line)
66. CREB1 is converted to CREB1 (catalysed by Dual-specificity tyrosine phosphorylation regulated kinase 1A (DYRK1A); PMID 15694837)

Gene products (62): NCSTN, PSEN1, PSENEN, EIF2B5, APH1A, CREB1, CDK6, AMPH, CASP3, FOXO1, SMARCB1, CDK4, FGF2, LATS2, BACE1, HIP1, REST, DNM1, LIN52, DYRK1A, RAD54L2, GSK3B, CSNK1A1, MTOR, MLST8, GLI1, TSC1, AKT1S1, RPTOR, TSC2, DCAF7, DEPTOR, CDKN1B, DLL1, HES5, HES1, NEUROG2, CASP9, CRY2, SPRY2, DNER, CCND1, SIRT1, APP, TFAP4, H3-3A, TP53, NOTCH1, NFATC1, GMNN, MAPT, RBL1, RBL2, E2F4, TFDP2, E2F5, TFDP3, TFDP1, RBBP4, LIN9, LIN37, LIN54

Small molecules: Etoposide (HMDB14911)

Linked pathways: Salvador-Warts-Hippo Signalling Pathway; Hedgehog signaling pathway
Diagram labels: Cell Cycle
Notes on components:
- APH1A: identifier is for the c. elegans homolog of this gene
- SMARCB1: Human ortholog of drosophila melanogaster SNR1 gene, which is described in the literature
- GSK3B: idk if this is right
- Casein kinase 1 alpha 1 (CSNK1A1): lacks reference; which casein kinase is it specifically?
- [Hedgehog signaling pathway]: dyrk1a both positively and negatively regulates hh
- [Hedgehog signaling pathway]: add reference
- DCAF7: DCAF7 = AN11 = HAN11 = WDR68
- DCAF7: binding of DYRK1A to DCAF7 leads to DCAF7 migrating into cell nucleus, where it might induce aberrant gene expresion = could be part of mechanism that induces Down syndrome phenotypes
- CDKN1B: =p27Kip1 Promotes exit of cell cylce; prevents progression through G1 checkpoint; Earlier differentiation
- Amyloid-beta precursor protein (APP): Located on chromosome 21
- NFATC1: idk if this is right
- H3-3A: maybe needs to be phosphorylated?
References:
- Wikipedia contributors (2022, January 10) DREAM complex Wikipedia, The Free Encyclopedia. Retrieved 12:18, February 17, 2022, from https://en.wikipedia.org/w/index.php?title=DREAM_complex&oldid=1064901567.
- Kang JE et al. (2005) Regulation of the proapoptotic activity of huntingtin interacting protein 1 by Dyrk1 and caspase-3 in hippocampal neuroprogenitor cells. J Neurosci Res. PMID 15906374
- Guo X et al. (2010) DYRK1A and DYRK3 promote cell survival through phosphorylation and activation of SIRT1. J Biol Chem. PMID 20167603
- Kim JE et al. (2013) The role of the hippo pathway in melanocytes and melanoma. Front Oncol. PMID 23720711
- Kinstrie R et al. (2006) dDYRK2 and Minibrain interact with the chromatin remodelling factors SNR1 and TRX. Biochem J. PMID 16671894
- Lepagnol-Bestel AM et al. (2009) DYRK1A interacts with the REST/NRSF-SWI/SNF chromatin remodelling complex to deregulate gene clusters involved in the neuronal phenotypic traits of Down syndrome. Hum Mol Genet. PMID 19218269
- Fernández-Martínez P et al. (2015) DYRK1A: the double-edged kinase as a protagonist in cell growth and tumorigenesis. Mol Cell Oncol. PMID 27308401
- Dick FA et al. (2011) Sweet DREAMs for Hippo. Genes Dev. PMID 21536729
- Skurat AV et al. (2004) Phosphorylation of Ser640 in muscle glycogen synthase by DYRK family protein kinases. J Biol Chem. PMID 14593110
- Larsen LJ et al. . PMID 33081032
- . PMID 15199138
- Yang EJ et al. (2001) Protein kinase Dyrk1 activates cAMP response element-binding protein during neuronal differentiation in hippocampal progenitor cells. J Biol Chem. PMID 11518709
- Huang Y et al. (2004) Mnb/Dyrk1A phosphorylation regulates the interaction of dynamin 1 with SH3 domain-containing proteins. Biochemistry. PMID 15287745
- Bescond M et al. (2005) Dual-specificity tyrosine-phosphorylated and regulated kinase 1A (DYRK1A) interacts with the phytanoyl-CoA alpha-hydroxylase associated protein 1 (PAHX-AP1), a brain specific protein. Int J Biochem Cell Biol. PMID 15694837
- Miyata Y et al. (2011) DYRK1A binds to an evolutionarily conserved WD40-repeat protein WDR68 and induces its nuclear translocation. Biochim Biophys Acta. PMID 21777625
- Mao J et al. (2002) Regulation of Gli1 transcriptional activity in the nucleus by Dyrk1. J Biol Chem. PMID 12138125
- Abbassi R et al. (2015) DYRK1A in neurodegeneration and cancer: Molecular basis and clinical implications. Pharmacol Ther. PMID 25795597
- Murakami N et al. (2006) Phosphorylation of amphiphysin I by minibrain kinase/dual-specificity tyrosine phosphorylation-regulated kinase, a kinase implicated in Down syndrome. J Biol Chem. PMID 16733250
- Woods YL et al. (2001) The kinase DYRK1A phosphorylates the transcription factor FKHR at Ser329 in vitro, a novel in vivo phosphorylation site. Biochem J. PMID 11311120
- Gu L et al. (2013) Alzheimer's Aβ42 and Aβ40 peptides form interlaced amyloid fibrils. J Neurochem. PMID 23406382
- Knippschild U et al. (2014) The CK1 Family: Contribution to Cellular Stress Response and Its Role in Carcinogenesis. Front Oncol. PMID 24904820
- Kageyama R et al. (2009) Dynamic regulation of Notch signaling in neural progenitor cells. Curr Opin Cell Biol. PMID 19783418